Reaction catalysed:
- pheophorbide a + 2 reduced [2Fe-2S]-[ferredoxin] + O2 + 2 H(+) = red chlorophyll catabolite + 2 oxidized [2Fe-2S]-[ferredoxin]
Rhea reactions: pheophorbide a + 2 reduced [2Fe-2S]-[ferredoxin] + O2 + 2 H(+) = red chlorophyll catabolite + 2 oxidized [2Fe-2S]-[ferredoxin] (RHEA:48140)
Cofactors recorded on its proteins: [2Fe-2S] cluster (1)
Pathways recorded on its proteins:
- Porphyrin-containing compound metabolism; chlorophyll degradation (2)

Swiss-Prot proteins (2 in 2 organisms):
- Arabidopsis thaliana (Mouse-ear cress): PAO (Q9FYC2)
- Oryza sativa subsp. japonica (Rice): PAO (Q0DV66)

This is EC 1.14.15.17, pheophorbide a oxygenase.
Other names: PaO; PAO; pheide a monooxygenase; pheide a oxygenase
Class: Oxidoreductases (EC 1.-.-.-) > Acting on paired donors, with incorporation or reduction of molecular oxygen. The oxygen incorporated need not be derived from O2 (EC 1.14.-.-) > With reduced iron-sulfur protein as one donor, and incorporation of one atom of oxygen (EC 1.14.15.-)
Comments:
- This enzyme catalyzes a key reaction in chlorophyll degradation, which occurs during leaf senescence and fruit ripening in higher plants.
- The enzyme from Arabidopsis contains a Rieske-type iron-sulfur cluster and requires reduced ferredoxin, which is generated either by NADPH through the pentose-phosphate pathway or by the action of photosystem I.
- While still attached to this enzyme, the product is rapidly converted into primary fluorescent chlorophyll catabolite by the action of EC 1.3.7.12.
- Pheophorbide b acts as an inhibitor.
- In (18)O2 labeling experiments, only the aldehyde oxygen is labeled, suggesting that the other oxygen atom may originate from H2O.
- Formerly EC 1.14.12.20.
